TNFA Regulates Endothelial Progenitor Cell Migration via CADM1 and NF-kB
TNFα Regulates Endothelial Progenitor Cell Migration via CADM1 and NF-kB. Anthony R. Prisco, et al. Stem Cells. ;34(7):1922-1933. PMC4931961, F3

To determine which TNF receptor was driving the migratory phenotype, expression of key pathway genes was measured in response to TNFα. Significantly upregulated genes are displayed in green and significantly down regulated genes are displayed in red. Key genes down regulated in the TNFR1 family are members of the caspase family. Key genes upregulated in the TNFR2 family are NF-kB and TNFR2 suggesting that the migratory phenotype is being signaled through the TNFR2 family via NF-kB (n = 6 per group).

Candidate Homo sapiens genes, from OCR of the figure and alias matching: TNF, CD40, MADD, EAF2, TRADD, FADD, STRAP, TBK1, TANK, BID, FOS
Candidate Mus musculus genes, from OCR of the figure and alias matching: Tnf, Cd40, Madd, Traf3, Eaf2, Tradd, Fadd, Rip, Strap, Tbk1, Tank, Traf2, Bid, Fos
